Organism: Drosophila melanogaster (Fruit fly)

Member: Alpha1,4-N-acetylgalactosaminyltransferase 1, gene alpha4GT1, UniProt Q9VQK4, EC 2.4.1.-
  a beta-D-GalNAc-(1->4)-beta-D-GlcNAc-(1->3)-beta-D-Man-(1->4)-beta-D-Glc-(1<->1)-Cer + UDP-N-acetyl-alpha-D-galactosamine => an alpha-D-GalNAc-(1->4)-beta-D-GalNAc-(1->4)-beta-D-GlcNAc-(1->3)-beta-D-Man-(1->4)-beta-D-Glc-(1<->1)-Cer + UDP + H(+) [RHEA:86255] PMID:15130086, PMID:17498683
  an N-acetyl-beta-D-galactosaminyl derivative + UDP-N-acetyl-alpha-D-galactosamine => an N-acetyl-alpha-D-galactosaminyl-(1->4)-N-acetyl-beta-D-galactosaminyl derivative + UDP + H(+) [RHEA:86251] PMID:15130086, PMID:17498683
  Cofactors: Mg(2+)
  Location: Cell membrane; Single-pass type II membrane protein. Golgi apparatus membrane; Single-pass type II membrane protein
  Function: An alpha1,4-N-acetylgalactosaminyltransferase that catalyzes the transfer of N-acetylgalactosamine (GalNAc) from UDP-GalNAc in an alpha-1,4 linkage to substrates with a terminal beta-linked GalNAc (PubMed:15130086, PubMed:17498683). Functions downstream of beta4GalNAcTA or beta4GalNAcTB to add the 5th sugar during glycosphingolipid elongation to form GalNAc-alpha1-4GalNAc-beta1-4GlcNAc-beta1-3Man-beta1-4Glc-beta1-1Cer (N5) from GalNAc-beta1-4GlcNAc-beta1-3Man-beta1-4Glc-beta1-1Cer (N4) (PubMed:17498683, PubMed:20176925). Inhibitor of apoptosis, specifically of rpr/reaper-induced cell death, possibly by affecting intracellular ceramide levels (PubMed:19252929). Non-essential regulator of Notch signaling; alters the glycosphingolipid makeup of the cell membrane, which affects the endocytosis and subcellular localization of Notch ligands (PubMed:20176925). Involved in spermatogenesis by regulating sperm individualization and sperm bundle apoptosis (PubMed:38643371).
  Evidence for the pathway: experimental (PMID:17498683)
Member: Alpha1,4-N-acetylgalactosaminyltransferase 2, gene alpha4GT2, UniProt Q9VBL5, EC 2.4.1.-
  a beta-D-GalNAc-(1->4)-beta-D-GlcNAc-(1->3)-beta-D-Man-(1->4)-beta-D-Glc-(1<->1)-Cer + UDP-N-acetyl-alpha-D-galactosamine => an alpha-D-GalNAc-(1->4)-beta-D-GalNAc-(1->4)-beta-D-GlcNAc-(1->3)-beta-D-Man-(1->4)-beta-D-Glc-(1<->1)-Cer + UDP + H(+) [RHEA:86255] PMID:17498683
  an N-acetyl-beta-D-galactosaminyl derivative + UDP-N-acetyl-alpha-D-galactosamine => an N-acetyl-alpha-D-galactosaminyl-(1->4)-N-acetyl-beta-D-galactosaminyl derivative + UDP + H(+) [RHEA:86251] PMID:17498683
  Location: Membrane; Single-pass type II membrane protein
  Function: An alpha1,4-N-acetylgalactosaminyltransferase that catalyzes the transfer of N-acetylgalactosamine (GalNAc) from UDP-GalNAc in an alpha-1,4 linkage to substrates with a terminal GalNAc (PubMed:17498683). Functions downstream of beta4GalNAcTA or beta4GalNAcTB to add the 5th sugar during glycosphingolipid elongation to form GalNAc-alpha1-4GalNAc-beta1-4GlcNAc-beta1-3Man-beta1-4Glc-beta1-1Cer (N5) from GalNAc-beta1-4GlcNAc-beta1-3Man-beta1-4Glc-beta1-1Cer (N4) (PubMed:17498683, PubMed:20176925). Non-essential regulator of Notch signaling; alters the glycosphingolipid makeup of the cell membrane, which affects the endocytosis and subcellular localization of Notch ligands (PubMed:20176925).
  Evidence for the pathway: experimental (PMID:17498683)
Member: Beta1,4-N-acetylgalactosaminyltransferase A, gene beta4GalNAcTA, UniProt Q7KN92, EC 2.4.1.244
  an N-acetyl-beta-D-glucosaminyl derivative + UDP-N-acetyl-alpha-D-galactosamine => an N-acetyl-beta-D-galactosaminyl-(1->4)-N-acetyl-beta-D-glucosaminyl derivative + UDP + H(+) [RHEA:20493] PMID:15563714, PMID:17498683
  a beta-D-GlcNAc-(1->3)-beta-D-Man-(1->4)-beta-D-Glc-(1<->1)-ceramide + UDP-N-acetyl-alpha-D-galactosamine => a beta-D-GalNAc-(1->4)-beta-D-GlcNAc-(1->3)-beta-D-Man-(1->4)-beta-D-Glc-(1<->1)-Cer + UDP + H(+) [RHEA:86247] PMID:17498683
  Cofactors: Mg(2+)
  Location: Golgi apparatus membrane; Single-pass type II membrane protein. Secreted
  Function: A beta1,4-N-acetylgalactosaminyltransferase that catalyzes the transfer of N-acetylgalactosamine (GalNAc) from UDP-GalNAc in a beta-1,4 linkage to substrates with a terminal N-acetylglucosamine (GlcNAc) (PubMed:15563714, PubMed:17498683). Specific for glycolipid substrates (PubMed:19139268). Functions downstream of egh/egghead and brn/brainiac to add the 4th sugar during glycosphingolipid elongation to form GalNAc-beta1-4GlcNAc-beta1-3Man-beta1-4Glc-beta1-1Cer from the brn product GlcNAc-beta1-3Man-beta1-4Glc-beta1-1Cer (PubMed:17498683). Required in neuronal cells to regulate normal crawling behavior (PubMed:17151241). Plays a role in glycosphingolipid biosynthesis involved in motor coordination and locomotion (PubMed:17498683). May be involved in the biosynthesis of sialylated glycans by generate acceptor termini for sialylation by SiaT; possibly involved in neural transmission (PubMed:22690374).
  Evidence for the pathway: experimental (PMID:17498683)
Member: Beta1,4-N-acetylgalactosaminyltransferase B, gene beta4GalNAcTB, UniProt Q9VAQ8, EC 2.4.1.244
  an N-acetyl-beta-D-glucosaminyl derivative + UDP-N-acetyl-alpha-D-galactosamine => an N-acetyl-beta-D-galactosaminyl-(1->4)-N-acetyl-beta-D-glucosaminyl derivative + UDP + H(+) [RHEA:20493] PMID:15563714, PMID:17498683
  a beta-D-GlcNAc-(1->3)-beta-D-Man-(1->4)-beta-D-Glc-(1<->1)-ceramide + UDP-N-acetyl-alpha-D-galactosamine => a beta-D-GalNAc-(1->4)-beta-D-GlcNAc-(1->3)-beta-D-Man-(1->4)-beta-D-Glc-(1<->1)-Cer + UDP + H(+) [RHEA:86247]
  Cofactors: Mg(2+)
  Regulation: Activated by the protein GABPI, probably in part by regulation of Golgi localization.
  Location: Golgi apparatus membrane; Single-pass type II membrane protein. Endoplasmic reticulum membrane; Single-pass type II membrane protein. Secreted
  Function: A beta1,4-N-acetylgalactosaminyltransferase that uses UDP-GalNAc to transfer a GalNAc residue to substrates with a terminal N-acetylglucosamine (GlcNAc) generating GalNAcbeta1,4-GlcNAc (PubMed:15563714). Specific for glycolipid substrates (PubMed:19139268). Functions downstream of egh/egghead and brn/brainiac to add the 4th sugar during glycosphingolipid elongation to form GalNAc-beta1-4GlcNAc-beta1-3Man-beta1-4Glc-beta1-1Cer from the brn product GlcNAc-beta1-3Man-beta1-4Glc-beta1-1Cer (Probable). Plays a role in glycosphingolipid biosynthesis in female germline cells involved in dorsal follicular cell fate specification by EGFR signaling (PubMed:17498683).
  Evidence for the pathway: curator inference
Member: Beta-1,4-mannosylglycolipid beta-1,3-N-acetylglucosaminyltransferase brn, gene brn, UniProt Q24157, EC 2.4.1.-
  beta-D-Man-(1->4)-beta-D-Glc-(1<->1)-ceramide + UDP-N-acetyl-alpha-D-glucosamine => a beta-D-GlcNAc-(1->3)-beta-D-Man-(1->4)-beta-D-Glc-(1<->1)-ceramide + UDP + H(+) [RHEA:85951] PMID:12130631, PMID:12130651
  Cofactors: Mg(2+)
  Location: Golgi apparatus membrane; Single-pass type II membrane protein
  Evidence for the pathway: experimental (PMID:12130631, PMID:12130651, PMID:12454022, PMID:15611100)
Member: Glycolipid beta-1,4-mannosyltransferase egh, gene egh, UniProt O01346, EC 2.4.1.-
  a beta-D-glucosylceramide + GDP-alpha-D-mannose => beta-D-Man-(1->4)-beta-D-Glc-(1<->1)-ceramide + GDP + H(+) [RHEA:85943] PMID:12454022
  Cofactors: Mg(2+)
  Location: Golgi apparatus membrane; Multi-pass membrane protein
  Function: A beta-1,4-glycosyltransferase that catalyzes the transfer of a mannose residue from GDP-mannose in a beta-1,4 linkage to glycosphingolipids (PubMed:12454022). Involved in the biosynthesis of arthroseries glycosphingolipids upstream of brn/brainiac; required for sequential elongation steps (PubMed:12454022, PubMed:15611100). Catalyzes addition of the second monosaccharide residue to form the dihexosylceramide glycolipid Man(beta1-4)Glc(beta1-1)Cer (MacCer) (PubMed:12454022). Highly specific for substrates containing a terminal beta-linked glucose residue (PubMed:12454022). Neurogenic protein implicated in epithelial development (PubMed:9012507). Required in the female germline for establishing and maintaining the follicular epithelium throughout oogenesis (PubMed:9012507). Collaborates with Notch on the apical surface of follicle cells to mediate germline-follicle cell adhesion (PubMed:9012507). Required, along with brn, in the lobula complex primordium for establishment of the lamina/lobula cortex boundary and correct targeting of photoreceptor (R-cell) neuron axons (PubMed:16182276). Downstream glycosphingolipid biosynthesis by beta4GalNAcTA is involved in motor coordination and locomotion (PubMed:17498683). Downstream glycosphingolipid biosynthesis by beta4GalNAcTB is involved in oocyte dorsal follicular cell fate specification by EGFR signaling (PubMed:17498683).
  Evidence for the pathway: experimental (PMID:12454022, PMID:15611100)

Pathway: Glycolipid biosynthesis in Drosophila melanogaster (Fruit fly).
